Curated chemical-gene interactions, Comparative Toxicogenomics Database
Organism: Rattus norvegicus

Effects on cell and tissue processes:
- [daidzein affects lipid metabolic process] which results in decreased abundance of the compound, in Plasma (PMID 39954026)
- [Genistein affects lipid metabolic process] which results in decreased abundance of the compound, in Plasma (PMID 39954026)

Compound: choline plasmalogens (MeSH C032459)
